A drug

Properties:
Formula: C17H11N5O
Exact mass: 301.0964
Mol weight: 301.30

Efficacy:
Antianxiety

Targets:
GABRA/GABRB/GABRD/GABRE/GABRG/GABRP/GABRQ

Pathways of the targets:
Neuroactive ligand-receptor interaction (hsa04080)
GABAergic synapse (hsa04727)

This drug is Ocinaplon (USAN/INN).
KEGG drug D02617

Classification:
Target-based classification of drugs > Ion channels > Ligand-gated ion channels > GABA (ionotropic) > GABR

Cross-references:
CAS: 96604-21-6
PubChem: 17396787
LigandBox: D02617
